Traynard2016 - Mammalian cell cycle regulation - Logical Model (SBML model, repository sybila/biodivine-boolean-models)

Traynard2016 - Mammalian cell cycle regulation - Logical Model
This model is described in the article:
Logical model specification aided by model-checking techniques: application to the mammalian cell cycle regulation.
Traynard P, Fauré A, Fages F, Thieffry D.
Bioinformatics 2016 Sep; 32(17): i772-i780
Abstract:


Species
- CycD: levels 0-1; fixed
- Rb: levels 0-2
- E2F: levels 0-1
- CycE: levels 0-1
- CycA: levels 0-1
- CycB: levels 0-1
- p27: levels 0-2
- Cdc20: levels 0-1
- Cdh1: levels 0-1
- UbcH10: levels 0-1
- Skp2: levels 0-1

Logical rules
- Rb: level 1 if CycD = 0 and CycE = 1 and CycA = 1 and CycB = 1 and p27 >= 1 or CycD = 1 and CycE = 0 and CycA = 0 and CycB = 0 or CycD = 1 and CycE = 0 and CycA = 0 and CycB = 1 and p27 >= 1 or CycD = 1 and CycE = 0 and CycA = 1 and p27 >= 1 or CycD = 1 and CycE = 1 and p27 >= 1; level 2 if CycD = 0 and CycE = 0 and CycA = 0 and CycB = 0 or CycD = 0 and CycE = 0 and CycA = 0 and CycB = 1 and p27 >= 1 or CycD = 0 and CycE = 0 and CycA = 1 and p27 >= 1 or CycD = 0 and CycE = 1 and CycA = 0 and p27 >= 1 or CycD = 0 and CycE = 1 and CycA = 1 and CycB = 0 and p27 >= 1; otherwise 0
   inputs: CycD (inhibits), CycE (inhibits), CycA (inhibits), CycB (inhibits), p27 (activates)
- E2F: level 1 if Rb <= 1 and CycA = 0 and CycB = 0 or Rb <= 1 and CycA = 0 and CycB = 1 and Cdc20 = 0 or Rb <= 1 and CycA = 1 and CycB = 0 and p27 = 1 and Skp2 = 0 or Rb <= 1 and CycA = 1 and CycB = 0 and p27 = 2 or Rb <= 1 and CycA = 1 and CycB = 1 and p27 = 1 and Cdc20 = 0 and Skp2 = 0 or Rb <= 1 and CycA = 1 and CycB = 1 and p27 = 2 and Cdc20 = 0; otherwise 0
   inputs: Rb (inhibits), CycA (inhibits), CycB (inhibits), p27 (activates), Cdc20 (inhibits), Skp2 (inhibits)
- CycE: level 1 if Rb <= 1 and E2F = 1; otherwise 0
   inputs: Rb (inhibits), E2F (activates)
- CycA: level 1 if Rb = 0 and E2F = 0 and CycA = 1 and Cdc20 = 0 and Cdh1 = 0 or Rb = 0 and E2F = 0 and CycA = 1 and Cdc20 = 0 and Cdh1 = 1 and UbcH10 = 0 or Rb = 0 and E2F = 0 and CycA = 1 and Cdc20 = 1 and UbcH10 = 0 or Rb = 0 and E2F = 1 and Cdc20 = 0 and Cdh1 = 0 or Rb = 0 and E2F = 1 and Cdc20 = 0 and Cdh1 = 1 and UbcH10 = 0 or Rb = 0 and E2F = 1 and Cdc20 = 1 and UbcH10 = 0 or Rb >= 1 and CycA = 1 and Cdc20 = 0 and Cdh1 = 0 or Rb >= 1 and CycA = 1 and Cdc20 = 0 and Cdh1 = 1 and UbcH10 = 0 or Rb >= 1 and CycA = 1 and Cdc20 = 1 and UbcH10 = 0; otherwise 0
   inputs: Rb (inhibits), E2F (activates), CycA (activates), Cdc20 (inhibits), Cdh1 (inhibits), UbcH10 (inhibits)
- CycB: level 1 if Cdc20 = 0 and Cdh1 = 0 or Cdc20 = 1 and Cdh1 = 0 and UbcH10 = 0; otherwise 0
   inputs: Cdc20 (inhibits), Cdh1 (inhibits), UbcH10 (inhibits)
- p27: level 1 if CycD = 1 and CycE = 0 and CycA = 0 and CycB = 0 or CycD = 1 and CycE = 0 and CycA = 0 and CycB = 1 and Skp2 = 0 or CycD = 1 and CycE = 0 and CycA = 1 and CycB = 0 and p27 = 0 and Skp2 = 0 or CycD = 1 and CycE = 0 and CycA = 1 and CycB = 0 and p27 >= 1 or CycD = 1 and CycE = 0 and CycA = 1 and CycB = 1 and Skp2 = 0 or CycD = 1 and CycE = 1 and CycA = 0 and CycB = 0 and p27 <= 1 and Skp2 = 0 or CycD = 1 and CycE = 1 and CycA = 0 and CycB = 0 and p27 = 2 or CycD = 1 and CycE = 1 and CycA = 0 and CycB = 1 and Skp2 = 0 or CycD = 1 and CycE = 1 and CycA = 1 and Skp2 = 0; level 2 if CycD = 0 and CycE = 0 and CycA = 0 and CycB = 0 or CycD = 0 and CycE = 0 and CycA = 0 and CycB = 1 and Skp2 = 0 or CycD = 0 and CycE = 0 and CycA = 1 and CycB = 0 and p27 = 0 and Skp2 = 0 or CycD = 0 and CycE = 0 and CycA = 1 and CycB = 0 and p27 >= 1 or CycD = 0 and CycE = 0 and CycA = 1 and CycB = 1 and Skp2 = 0 or CycD = 0 and CycE = 1 and CycA = 0 and CycB = 0 and p27 <= 1 and Skp2 = 0 or CycD = 0 and CycE = 1 and CycA = 0 and CycB = 0 and p27 = 2 or CycD = 0 and CycE = 1 and CycA = 0 and CycB = 1 and Skp2 = 0 or CycD = 0 and CycE = 1 and CycA = 1 and Skp2 = 0; otherwise 0
   inputs: CycD (inhibits), CycE (inhibits), CycA (inhibits), CycB (inhibits), p27 (activates), Skp2 (inhibits)
- Cdc20: level 1 if CycB = 1; otherwise 0
   inputs: CycB (activates)
- Cdh1: level 1 if CycA = 0 and CycB = 0 or CycA = 0 and CycB = 1 and p27 >= 1 or CycA = 1 and p27 = 1 and Skp2 = 0 or CycA = 1 and p27 = 2; otherwise 0
   inputs: CycA (inhibits), CycB (inhibits), p27 (activates), Skp2 (inhibits)
- UbcH10: level 1 if CycA = 0 and CycB = 0 and Cdc20 = 0 and Cdh1 = 0 or CycA = 0 and CycB = 0 and Cdc20 = 1 and Cdh1 = 0 or CycA = 0 and CycB = 0 and Cdc20 = 1 and Cdh1 = 1 and UbcH10 = 1 or CycA = 0 and CycB = 1 and Cdh1 = 0 or CycA = 0 and CycB = 1 and Cdh1 = 1 and UbcH10 = 1 or CycA = 1 and Cdh1 = 0 or CycA = 1 and Cdh1 = 1 and UbcH10 = 1; otherwise 0
   inputs: CycA (activates), CycB (activates), Cdc20 (activates), Cdh1 (inhibits), UbcH10 (activates)
- Skp2: level 1 if Rb <= 1 or Rb = 2 and Cdh1 = 0; otherwise 0
   inputs: Rb (inhibits), Cdh1 (inhibits)